# ZNF502 (zinc finger protein 502)

Organism: Homo sapiens
Source: CollecTRI2
Regulator class: DNA-binding transcription factor
Content: signed links from curated resources and from text mining of abstracts (ExTRI2); counts in brackets are statements of an increase or a decrease

Activated targets (1):
- VIM (vimentin): ExTRI2; PMID 37902191
